Organism: Homo sapiens
Source: KEGG-PC, pathway

Members (8):
BPNT1, CHST11, PAPSS2, SULT1A3, SULT1A4, SULT1E1, SULT2B1, SUOX

Category: Sulfur metabolism